A compound

## Properties
  Formula: C2H4
  Exact mass: 28.0313
  Mol weight: 28.05

## Reactions
  this compound + Oxygen + NADH + H+ <=> Ethylene oxide + NAD+ + H2O (R05444, EC 1.14.13.69)
  Acetylene + Reduced ferredoxin + 2 H+ + ATP + H2O <=> this compound + Oxidized ferredoxin + ADP + Orthophosphate (R05496, EC 1.18.6.1)
  Vinyl chloride + 2 H+ <=> this compound + Hydrochloric acid (R05498, EC 1.97.1.-)
  1-Aminocyclopropane-1-carboxylate + Ascorbate + Oxygen <=> this compound + Cyanide ion + Dehydroascorbate + CO2 + 2 H2O (R07214, EC 1.14.17.4)
  2-Oxoglutarate + Oxygen <=> this compound + 3 CO2 + H2O (R09784, EC 1.13.12.19)

## Pathways
  Cysteine and methionine metabolism (map00270)
  Chloroalkane and chloroalkene degradation (map00625)
  Biosynthesis of plant secondary metabolites (map01060)
  Biosynthesis of plant hormones (map01070)
  Metabolic pathways (map01100)
  Biosynthesis of secondary metabolites (map01110)
  Microbial metabolism in diverse environments (map01120)
  Plant hormone signal transduction (map04075)
  Chemical carcinogenesis - DNA adducts (map05204)

## Modules
  Ethylene biosynthesis, methionine => this compound (M00368)

The compound described above: Ethylene
KEGG compound C06547
Also called: Ethene

## Cross-references
  CAS: 74-85-1
  PubChem: 8777
  ChEBI: 18153
  KNApSAcK: C00000175
  NIKKAJI: J1.939I
